A pathway in Homo sapiens.

Steps of the pathway (the order is not curated; it follows the arrows of the diagram):
1. retinoic acid binds (RARB, RARG, RARA)
2. Oxysterols binds (NR1H2, NR1H3)
3. d3 vitamins binds (VDR, NR1I2, NR1I3)
4. progesterone binds PGR
5. estrogen binds (ESR2, ESR1)

Also drawn, without a connecting line: (RXRB, RXRG, RXRA); (PPARD, PPARG, PPARA); (NR2F2, NR2F1, NR2F6); (THRB, THRA); (NR4A2, NR4A1); (NR5A2, NR5A1); (RORC, RORA, ROR1); (ESRRA, ESRRB); NR1D2; NR0B1; HNF4A; NR2C2; NR2E1; NR3C1; AR

Gene products (38): RXRB, ESRRA, RARB, NR3C1, NR5A2, NR2C2, RARG, NR4A2, AR, PGR, NR2E1, NR2F2, VDR, NR5A1, THRB, NR1D2, THRA, RORC, RXRG, RORA, PPARD, NR2F1, PPARG, ROR1, NR0B1, NR4A1, RXRA, ESR2, NR1H2, NR1H3, RARA, ESR1, NR1I2, NR2F6, PPARA, HNF4A, ESRRB, NR1I3

Small molecules: retinoic acid (CHEBI:26536), estrogen (CHEBI:50114), Oxysterols (CHEBI:53030), progesterone (CHEBI:17026), d3 vitamins (CHEBI:73558)

This is the pathway: Nuclear receptors
Homo sapiens pathway, WikiPathways WP170
Classified as: transcription factor mediated signaling pathway

Nuclear receptors are a class of proteins found within the interior of cells that are responsible for sensing the presence of steroid and thyroid hormones and certain other molecules. In response, these receptors work in concert with other proteins to regulate the expression of specific genes thereby controlling the development, homeostasis, and metabolism of the organism. Nuclear receptors have the ability to directly bind to DNA and regulate the expression of adjacent genes, hence these receptors are classified as transcription factors. The regulation of gene expression by nuclear receptors only happens when a liganda molecule which affects the receptor's behavioris present. More specifically, ligand binding to a nuclear receptor results in a conformational change in the receptor which in turn activates the receptor resulting in up-regulation of gene expression. A unique property of nuclear receptors which differentiate them from other classes of receptors is their ability to directly interact with and control the expression of genomic DNA. Consequently nuclear receptors play key roles in both embryonic development and adult homeostasis.
Source: Wikipedia

Proteins on this pathway have targeted assays available via the CPTAC Assay Portal

Diagram labels: NR0 SUPERFAMILY; NR1 SUPERFAMILY; Thyroid Receptor; Retinoic Acid Receptor; Orphan Receptor; Peroxisome Proliferator Activated Receptor; Orphan Nuclear Receptor; Nuclear Receptor ROR; Oxysterols Receptor; Vitamin D3 Receptor; NR2 SUPERFAMILY; Hepatocyte Nuclear Factor; Retinoic Acid Receptor RXR; Coup Transcription Factor; Nuclear receptor TLX; NR3 SUPERFAMILY; NR5 SUPERFAMILY; NR4 SUPERFAMILY; Glucocorticoid Receptor; Estrogen Receptor; Steroid Hormone Receptor; Steroidogenic Receptor; Progesterone Receptor; Androgen Receptor
References:
- Nagy L et al. (2006) Twenty years of nuclear receptors: Conference on Nuclear Receptors: from Chromatin to Disease. EMBO Rep. PMID 16729019